EC 2.4.1.17: glucuronosyltransferase (BRENDA) (part 17 of 18)

Li, S.N.; Cao, Y.F.; Sun, X.Y.; Yang, K.; Liang, Y.J.; Gao, S.S.; Fu, Z.W.; Liu, Y.Z.; Yang, K.; Fang, Z.Z. Hydroxy metabolites of polychlorinated biphenyls (OH-PCBs) exhibit inhibitory effects on UDP-glucuronosyltransferases (UGTs) (2018), Chemosphere, 212, 513-522 .
Organisms: Homo sapiens
Substrates and products: 4-methylumbelliferone + UDP-glucuronate -> UDP + 4-methylumbelliferyl beta-D-glucuronide
Metals and ions: Mg2+ (5 mM used in assay conditions)
Inhibitors (-): 2'-OH-PCB106 (2'-hydroxy metabolite of polychlorinated biphenyl 106, competitive inhibition); 4'-OH-PCB106 (4'-hydroxy metabolite of polychlorinated biphenyl 106, competitive inhibition)
Ki: 0.0004 mM for 2'-OH-PCB106 (isoform UGT1A1, at pH 7.4, temperature not specified in the publication); 0.0007 mM for 4'-OH-PCB106 (isoform UGT1A1, at pH 7.4, temperature not specified in the publication); 0.0013 mM for 2'-OH-PCB106 (isoform UGT1A7, at pH 7.4, temperature not specified in the publication); 0.0027 mM for 2'-OH-PCB106 (isoform UGT2B7, at pH 7.4, temperature not specified in the publication); 0.0048 mM for 4'-OH-PCB106 (isoform UGT2B7, at pH 7.4, temperature not specified in the publication); 0.0068 mM for 4'-OH-PCB106 (isoform UGT1A7, at pH 7.4, temperature not specified in the publication)
IC50: 0.00156 mM for 4'-OH-PCB106 (isoform UGT1A1, at pH 7.4, temperature not specified in the publication); 0.0016 mM for 2'-OH-PCB106 (isoform UGT1A1, at pH 7.4, temperature not specified in the publication); 0.00276 mM for 2'-OH-PCB106 (isoform UGT2B7, at pH 7.4, temperature not specified in the publication); 0.00551 mM for 4'-OH-PCB106 (isoform UGT2B7, at pH 7.4, temperature not specified in the publication); 0.01502 mM for 2'-OH-PCB106 (isoform UGT1A7, at pH 7.4, temperature not specified in the publication); 0.03047 mM for 4'-OH-PCB106 (isoform UGT1A7, at pH 7.4, temperature not specified in the publication)
Names used: UDP-glucuronosyltransferase; UGT1A1 (isoform); UGT1A7 (isoform); UGT2B7 (isoform)

Wang, F.; Wang, S.; Yang, K.; Liu, Y.Z.; Yang, K.; Chen, Y.; Fang, Z.Z. Inhibition of UDP-glucuronosyltransferases (UGTs) by bromophenols (BPs) (2020), Chemosphere, 238, 124645 .
Organisms: Homo sapiens
Protein: UGT1A9 (O60656), UGT2B7 (P16662), UGT1A6 (P19224), UGT1A1 (P22309), UGT1A3 (P35503), UGT1A7 (Q9HAW7), UGT1A8 (Q9HAW9)
Substrates and products: 4-methylumbelliferone + UDP-glucuronate -> UDP + 4-methylumbelliferyl beta-D-glucuronide
Inhibitors (-): 2,4,6-tribromophenol (competitive inhibition; competitive inhibition; competitive inhibition; noncompetitive inhibition); 2,4-Dibromophenol (competitive inhibition; competitive inhibition; competitive inhibition; competitive inhibition); 2,5-dibromophenol (competitive inhibition; competitive inhibition; competitive inhibition; competitive inhibition); 2-bromophenol (competitive inhibition; competitive inhibition); 3,5-dibromophenol (competitive inhibition; competitive inhibition; competitive inhibition; competitive inhibition); not inhibited by 2,4-dibromophenol, 2,5-dibromophenol and 2,4,6-tribromophenol; not inhibited by 2-bromophenol; not inhibited by 2-bromophenol, 2,4-dibromophenol, 2,5-dibromophenol and 2,4,6-tribromophenol; not inhibited by 2-bromophenol, 2,4-dibromophenol, 2,5-dibromophenol and 3,5-dibromophenol; not inhibited by 2-bromophenol, 2,4-dibromophenol, 3,5-dibromophenol and 2,4,6-tribromophenol; not inhibited by 2-bromophenol and 2,4,6-tribromophenol; not inhibited by 2-bromophenol and 2,4-dibromophenol
Ki: 0.00002 mM for 2,5-dibromophenol (isoform UGT2B7, at pH 7.4 and 37°C); 0.00048 mM for 3,5-dibromophenol (isoform UGT2B7, at pH 7.4 and 37°C); 0.00094 mM for 2,5-dibromophenol (isoform UGT1A1, at pH 7.4 and 37°C); 0.00095 mM for 2,5-dibromophenol (isoform UGT1A9, at pH 7.4 and 37°C); 0.00146 mM for 2,4-Dibromophenol (isoform UGT1A7, at pH 7.4 and 37°C); 0.00156 mM for 2,5-dibromophenol (isoform UGT1A7, at pH 7.4 and 37°C); 0.00174 mM for 2-bromophenol (isoform UGT1A6, at pH 7.4 and 37°C); 0.00246 mM for 3,5-dibromophenol (isoform UGT1A6, at pH 7.4 and 37°C); 0.00285 mM for 2,4,6-tribromophenol (isoform UGT1A3, at pH 7.4 and 37°C); 0.00372 mM for 2,4-Dibromophenol (isoform UGT1A9, at pH 7.4 and 37°C); 0.00399 mM for 2,4,6-tribromophenol (isoform UGT1A7, at pH 7.4 and 37°C); 0.031 mM for 2,4,6-tribromophenol (isoform UGT2B7, at pH 7.4 and 37°C)
IC50: 0.00013 mM for 2,4-Dibromophenol (isoform UGT1A7, at pH 7.4 and 37°C); 0.00014 mM for 2,5-dibromophenol (isoform UGT2B7, at pH 7.4 and 37°C); 0.00015 mM for 2,5-dibromophenol (isoform UGT1A9, at pH 7.4 and 37°C); 0.00018 mM for 3,5-dibromophenol (isoform UGT1A9, at pH 7.4 and 37°C); 0.00022 mM for 2,4-Dibromophenol (isoform UGT1A9, at pH 7.4 and 37°C); 0.00058 mM for 3,5-dibromophenol (isoform UGT1A6, at pH 7.4 and 37°C); 0.00062 mM for 2,5-dibromophenol (isoform UGT1A7, at pH 7.4 and 37°C); 0.00064 mM for 2,4,6-tribromophenol (isoform UGT1A7, at pH 7.4 and 37°C); 0.0019 mM for 2-bromophenol (isoform UGT1A6, at pH 7.4 and 37°C); 0.00193 mM for 3,5-dibromophenol (isoform UGT2B7, at pH 7.4 and 37°C); 0.00507 mM for 2,5-dibromophenol (isoform UGT1A1, at pH 7.4 and 37°C); 0.00747 mM for 2,4,6-tribromophenol (isoform UGT1A3, at pH 7.4 and 37°C); 0.00858 mM for 2,4,6-tribromophenol (isoform UGT2B7, at pH 7.4 and 37°C); 0.01 mM for 3,5-dibromophenol (isoform UGT1A7, at pH 7.4 and 37°C)
Names used: UDP-glucuronosyltransferase; UGT1A1 (isoform); UGT1A3 (isoform); UGT1A6 (isoform); UGT1A7 (isoform); UGT1A8 (isoform); UGT1A9 (isoform); UGT2B7 (isoform)

Kawai, Y.K.; Shinya, S.; Ikenaka, Y.; Saengtienchai, A.; Kondo, T.; Darwish, W.S.; Nakayama, S.M.M.; Mizukawa, H.; Ishizuka, M. Characterization of function and genetic feature of UDP-glucuronosyltransferase in avian species (2019), Comp. Biochem. Physiol. C, 217, 5-14 .
Organisms: Bubo virginianus, Gallus gallus, Rattus norvegicus, Haliaeetus albicilla, Meleagris gallopavo, Serinus canaria, Spheniscus humboldti, Struthio camelus
Protein: great horned owl [Bubo virginianus]; white-tailed eagle [Haliaeetus albicilla]; turkey [Meleagris gallopavo]; canary [Serinus canaria]; Humboldt penguin [Spheniscus humboldti]; ostrich [Struthio camelus]
Substrates and products: 1-hydroxypyrene + UDP-glucuronate -> UDP + 1-hydroxypyrene-1-O-glucuronide [Gallus gallus, Meleagris gallopavo, Rattus norvegicus, Struthio camelus, Serinus canaria, Bubo virginianus, Haliaeetus albicilla, Spheniscus humboldti]; acetaminophen + UDP-glucuronate -> UDP + ? [Gallus gallus, Meleagris gallopavo, Rattus norvegicus, Struthio camelus, Serinus canaria, Bubo virginianus, Haliaeetus albicilla, Spheniscus humboldti]; beta-estradiol + UDP-glucuronate -> UDP + beta-estradiol-3-glucuronide [Gallus gallus, Meleagris gallopavo, Rattus norvegicus, Struthio camelus, Serinus canaria, Bubo virginianus, Haliaeetus albicilla, Spheniscus humboldti]
Metals and ions: Mg2+ (100 mM used in assay conditions) [Gallus gallus, Meleagris gallopavo, Rattus norvegicus, Struthio camelus, Serinus canaria, Bubo virginianus, Haliaeetus albicilla, Spheniscus humboldti]
KM: 0.003188 mM for 1-hydroxypyrene (at pH 7.4 and 38.5°C) [Struthio camelus]; 0.004246 mM for beta-estradiol (at pH 7.4 and 39°C) [Spheniscus humboldti]; 0.004951 mM for acetaminophen (at pH 7.4 and 42°C) [Gallus gallus]; 0.005299 mM for acetaminophen (at pH 7.4 and 38.5°C) [Rattus norvegicus]; 0.00787 mM for beta-estradiol (at pH 7.4 and 42°C) [Gallus gallus]; 0.01108 mM for acetaminophen (at pH 7.4 and 39.5°C) [Bubo virginianus]; 0.01214 mM for beta-estradiol (at pH 7.4 and 38.5°C) [Rattus norvegicus]; 0.01251 mM for beta-estradiol (at pH 7.4 and 40.5°C) [Haliaeetus albicilla]; 0.01412 mM for beta-estradiol (at pH 7.4 and 41.5°C) [Meleagris gallopavo]; 0.01591 mM for acetaminophen (at pH 7.4 and 38.5°C) [Serinus canaria]; 0.019 mM for 1-hydroxypyrene (at pH 7.4 and 38.5°C) [Serinus canaria]; 0.02304 mM for beta-estradiol (at pH 7.4 and 39.5°C) [Bubo virginianus]; 0.02364 mM for acetaminophen (at pH 7.4 and 40.5°C) [Haliaeetus albicilla]; 0.02548 mM for 1-hydroxypyrene (at pH 7.4 and 40.5°C) [Haliaeetus albicilla]; 0.02908 mM for beta-estradiol (at pH 7.4 and 38.5°C) [Serinus canaria]; 0.03512 mM for beta-estradiol (at pH 7.4 and 38.5°C) [Struthio camelus]; 0.03662 mM for 1-hydroxypyrene (at pH 7.4 and 41.5°C) [Meleagris gallopavo]; 0.04134 mM for acetaminophen (at pH 7.4 and 41.5°C) [Meleagris gallopavo]; 0.06745 mM for 1-hydroxypyrene (at pH 7.4 and 38.5°C) [Rattus norvegicus]; 0.09979 mM for acetaminophen (at pH 7.4 and 38.5°C) [Struthio camelus]; 0.1137 mM for 1-hydroxypyrene (at pH 7.4 and 42°C) [Gallus gallus]; 2.326 mM for 1-hydroxypyrene (at pH 7.4 and 39°C) [Spheniscus humboldti]
Localisation: microsome [Gallus gallus, Meleagris gallopavo, Rattus norvegicus, Struthio camelus, Serinus canaria, Bubo virginianus, Haliaeetus albicilla, Spheniscus humboldti]
Source tissue: liver [Gallus gallus, Meleagris gallopavo, Rattus norvegicus, Struthio camelus, Serinus canaria, Bubo virginianus, Haliaeetus albicilla, Spheniscus humboldti]
Names used: UDP-glucuronosyltransferase [Gallus gallus, Meleagris gallopavo, Rattus norvegicus, Struthio camelus, Serinus canaria, Bubo virginianus, Haliaeetus albicilla, Spheniscus humboldti]; UGT1E (isoform) [Gallus gallus, Meleagris gallopavo, Rattus norvegicus, Struthio camelus, Serinus canaria, Bubo virginianus, Haliaeetus albicilla, Spheniscus humboldti]

Kim, K.; Zheng, F.; Zhan, C.G. Oligomerization and catalytic parameters of human UDP-glucuronosyltransferase 1A10 expression and characterization of the recombinant protein (2018), Drug Metab. Dispos., 46, 1446-1452 .
Organisms: Homo sapiens
Substrates and products: entacapone + UDP-glucuronate -> UDP + entacapone-3-O-glucuronide; morphine + UDP-glucuronate -> UDP + morphine-3-glucuronide
Metals and ions: Mg2+ (5 mM used in assay conditions)
KM: 0.0457 mM for entacapone (membrane-bound recombinant isoform UGT1A10 from CHO cells, at pH 7.4 and 37°C); 0.0569 mM for entacapone (membrane-bound recombinant isoform UGT1A10 from HEK-293 cells, at pH 7.4 and 37°C); 0.554 mM for entacapone (with phospholipid purified recombinant isoform UGT1A10 from CHO cells, at pH 7.4 and 37°C); 0.703 mM for entacapone (without phospholipid purified recombinant isoform UGT1A10 from CHO cells, at pH 7.4 and 37°C); 7.3 mM for morphine (membrane-bound recombinant isoform UGT1A10 from CHO cells, at pH 7.4 and 37°C); 10.4 mM for morphine (membrane-bound recombinant isoform UGT1A10 from HEK-293 cells, at pH 7.4 and 37°C)
kcat: 0.0013 s-1 for entacapone (without phospholipid purified recombinant isoform UGT1A10 from CHO cells, at pH 7.4 and 37°C); 0.0027 s-1 for entacapone (with phospholipid purified recombinant isoform UGT1A10 from CHO cells, at pH 7.4 and 37°C); 0.015 s-1 for morphine (membrane-bound recombinant isoform UGT1A10 from HEK-293 cells, at pH 7.4 and 37°C); 0.073 s-1 for entacapone (membrane-bound recombinant isoform UGT1A10 from HEK-293 cells, at pH 7.4 and 37°C); 0.138 s-1 for morphine (membrane-bound recombinant isoform UGT1A10 from CHO cells, at pH 7.4 and 37°C); 0.422 s-1 for entacapone (membrane-bound recombinant isoform UGT1A10 from CHO cells, at pH 7.4 and 37°C)
kcat/KM: 0.00144 mM-1 s-1 for morphine (membrane-bound recombinant isoform UGT1A10 from HEK-293 cells, at pH 7.4 and 37°C); 0.00187 mM-1 s-1 for entacapone (without phospholipid purified recombinant isoform UGT1A10 from CHO cells, at pH 7.4 and 37°C); 0.0048 mM-1 s-1 for entacapone (with phospholipid purified recombinant isoform UGT1A10 from CHO cells, at pH 7.4 and 37°C); 0.0188 mM-1 s-1 for morphine (membrane-bound recombinant isoform UGT1A10 from CHO cells, at pH 7.4 and 37°C); 1.285 mM-1 s-1 for entacapone (membrane-bound recombinant isoform UGT1A10 from HEK-293 cells, at pH 7.4 and 37°C); 9.22 mM-1 s-1 for entacapone (membrane-bound recombinant isoform UGT1A10 from CHO cells, at pH 7.4 and 37°C)
Localisation: endoplasmic reticulum
Source tissue: gastrointestinal tract
Subunits: x * 65000, His6-tagged recombinant enzyme, SDS-PAGE
Cloning: expressed in HEK-293 and CHO cells
Purification: HisPur cobalt resin column chromatography
Names used: UDP-glucuronosyltransferase; UGT1A10 (isoform)

Koyama, M.; Shirahata, T.; Hirashima, R.; Kobayashi, Y.; Itoh, T.; Fujiwara, R. Inhibition of UDP-glucuronosyltransferase (UGT)-mediated glycyrrhetinic acid 3-O-glucuronidation by polyphenols and triterpenoids (2017), Drug Metab. Pharmacokinet., 32, 218-223 .
Organisms: Homo sapiens
Substrates and products: glycyrrhetinic acid + UDP-glucuronate -> UDP + glycyrrhetinic acid-3-O-glucuronide
Metals and ions: Mg2+ (4 mM used in assay conditions)
Inhibitors (-): alisol B; alisol B acetate; catechin; isoliquiritigenin; not inhibited by glabridin, liquiritigenin, licochalcone A, isoliquiritin, astragaloside IV, alisol A, ergosterol, ginsenoside Rb1, E-arasone, saikosaponin A, linarin, luteolin, luteolin-7-O-glucoside, perilaldehyde, beta-eudesmol, apigenin 7-O-glucoside, betulinic acid, and oleanolic acid; protopanaxadiol (competitive inhibition); rosmarinic acid
Ki: 0.0359 mM for protopanaxadiol (at pH 7.4 and 37°C)
IC50: 0.0592 mM for protopanaxadiol (at pH 7.4 and 37°C); 0.0964 mM for isoliquiritigenin (at pH 7.4 and 37°C); 0.125 mM for rosmarinic acid (at pH 7.4 and 37°C); 0.16 mM for alisol B (at pH 7.4 and 37°C); 0.163 mM for alisol B acetate (at pH 7.4 and 37°C); 0.164 mM for catechin (at pH 7.4 and 37°C)
Localisation: microsome
Source tissue: liver
Names used: UDP-glucuronosyltransferase; UGT

Neumann, E.; Mehboob, H.; Ramํrez, J.; Mirkov, S.; Zhang, M.; Liu, W. Age-dependent hepatic UDP-glucuronosyltransferase gene expression and activity in children (2016), Front. Pharmacol., 7, 437 .
Organisms: Homo sapiens
Protein: UGT1A9 (O60656), UGT2B17 (O75795), UGT2B4 (P06133), UGT2B7 (P16662), UGT1A6 (P19224), UGT1A1 (P22309), UGT1A4 (P22310), UGT1A3 (P35503), UGT1A5 (P35504), UGT2B10 (P36537), UGT2B15 (P54855)
Substrates and products: (S)-oxazepam + UDP-glucuronate -> UDP + (S)-oxazepam beta-D-glucuronoside; acetaminophen + UDP-glucuronate -> UDP + ?; anastrozole + UDP-glucuronate -> UDP + ?; bilirubin + UDP-glucuronate -> UDP + bilirubin-glucuronoside; epirubicin + UDP-glucuronate -> UDP + epirubicin beta-D-glucuronoside; flavopiridol + UDP-glucuronate -> UDP + flavopiridol beta-D-glucuronoside; imipramine + UDP-glucuronate -> UDP + ?; morphine + UDP-glucuronate -> UDP + morphine 3-beta-D-glucuronoside; mycophenolic acid + UDP-glucuronate -> UDP + mycophenolic acid beta-D-glucuronoside; serotonin + UDP-glucuronate -> UDP + serotonin beta-D-glucuronide; SN-38 + UDP-glucuronate -> UDP + 7-ethyl-10-hydroxycamptothecin 10-O-beta-D-glucuronoside; testosterone + UDP-glucuronate -> UDP + testosterone beta-D-glucuronoside; thyroxine + UDP-glucuronate -> UDP + thyroxine beta-D-glucuronoside; vorinostat + UDP-glucuronate -> UDP + vorinostat beta-D-glucuronoside
Expression: up-regulated (there is a significant increase in the expression of isoform UGT1A1 during the first 25 years of life); up-regulated (there is a significant increase in the expression of isoform UGT1A3 during the first 25 years of life); up-regulated (there is a significant increase in the expression of isoform UGT1A4 during the first 25 years of life); up-regulated (there is a significant increase in the expression of isoform UGT1A5 during the first 25 years of life); up-regulated (there is a significant increase in the expression of isoform UGT1A6 during the first 25 years of life); up-regulated (there is a significant increase in the expression of isoform UGT2B17 during the first 25 years of life); up-regulated (there is a significant increase in the expression of isoform UGT2B7 during the first 25 years of life)
Source tissue: liver
Names used: UDP-glucuronosyltransferase; UGT1A1 (isoform); UGT1A3 (isoform); UGT1A4 (isoform); UGT1A5 (isoform); UGT1A6 (isoform); UGT1A9 (isoform); UGT2B10 (isoform); UGT2B15 (isoform); UGT2B17 (isoform); UGT2B4 (isoform); UGT2B7 (isoform)

Pan, Y.; Xu, P.; Zeng, X.; Liu, X.; Shang, Q. Characterization of UDP-glucuronosyltransferases and the potential contribution to nicotine tolerance in Myzus persicae (2019), Int. J. Mol. Sci., 20, 3637 .
Organisms: Myzus persicae nicotianae
Natural substrates and products: UDP-alpha-D-glucuronate + acceptor -> UDP + acceptor beta-D-glucuronoside
Inhibitors (-): 5-Nitrouracil; sulfinpyrazone
Function: malfunction (knockdown of isoforms UGT330A3, UGT344D5, UGT348A3, and UGT349A3 significantly increases Myzus persicae nicotianae sensitivity to nicotine); physiological function (the enzyme is associated with nicotine tolerance and thus host adaptation in Myzus persicae nicotianae)
Names used: UDP-glucuronosyltransferase; UGT330A3 (isoform); UGT339A2 (isoform); UGT341A6 (isoform); UGT342B3 (isoform); UGT343C3 (isoform); UGT344D5 (isoform); UGT344D8 (isoform); UGT348A3 (isoform); UGT349A3 (isoform); UGT350A3 (isoform)

Kurita, A.; Miyauchi, Y.; Ikushiro, S.; Mackenzie, P.I.; Yamada, H.; Ishii, Y. Comprehensive Characterization of mouse UDP-glucuronosyltransferase (Ugt) belonging to the Ugt2b subfamily identification of Ugt2b36 as the predominant isoform involved in morphine glucuronidation (2017), J. Pharmacol. Exp. Ther., 361, 199-208 .
Organisms: Mus musculus
Protein: Ugt2b36 (Q3UEP4), Ugt1a1 (Q63886), Ugt2b34 (Q8K154), Ugt2b37 (Q8VCN3)
Substrates and products: 17beta-estradiol + UDP-alpha-D-glucuronate -> UDP + estradiol-3beta-D-glucuronoside; 4-methylumbelliferone + UDP-glucuronate -> UDP + 4-methylumbelliferyl beta-D-glucuronide; morphine + UDP-glucuronate -> UDP + morphine beta-D-glucuronide; morphine + UDP-glucuronate -> UDP + morphine beta-D-glucuronide (Ugt2b36 is the predominant isoform involved in morphine glucuronidation); UDP-alpha-D-glucuronate + chloramphenicol -> UDP + chloramphenicol beta-D-glucuronide
KM: 0.00318 mM for 17beta-estradiol (isoform Ugt1a1, at pH 7.4 and 37°C); 0.24 mM for morphine (isoform Ugt2b36, at pH 7.4 and 37°C)
Source tissue: liver; liver (isoform Ugt2b36 is highly expressed in the liver)
Cloning: expressed in a baculovirus-Sf9 cell system
Names used: UDP-glucuronosyltransferase; UGT1A1 (isoform); Ugt2b34 (isoform); Ugt2b36 (isoform); Ugt2b37 (isoform)

Xie, Y.; Miranda, S.R.; Hoskins, J.M.; Hawke, R.L. Role of UDP-glucuronosyltransferase 1A1 in the metabolism and pharmacokinetics of silymarin flavonolignans in patients with HCV and NAFLD (2017), Molecules, 22, 142 .
Organisms: Homo sapiens
Protein: UGT1A1 (P22309)
Substrates and products: 7-hydroxy-4-trifluoromethylcoumarin + UDP-glucuronate -> UDP + 7-hydroxy-4-trifluoromethylcoumarin beta-D-glucuronide; silybin A + UDP-glucuronate -> UDP + ?; silybin B + UDP-glucuronate -> UDP + ?; silydianin + UDP-glucuronate -> UDP + silydianin beta-D-glucuronide
KM: 0.0087 mM for silybin B (at pH 7.4 and 37°C); 0.009 mM for silydianin (at pH 7.4 and 37°C); 0.023 mM for silybin A (at pH 7.4 and 37°C)
Localisation: microsome
Source tissue: liver
Names used: UDP-glucuronosyltransferase; UGT1A1 (isoform)

You, B.H.; Gong, E.C.; Choi, Y.H. Inhibitory effect of sauchinone on UDP-glucuronosyltransferase (UGT) 2B7 activity (2018), Molecules, 23, 366 .
Organisms: Homo sapiens
Protein: UGT2B7 (P16662), UGT1A6 (P19224), UGT1A1 (P22309), UGT1A3 (P35503)
Substrates and products: beta-estradiol + UDP-glucuronate -> UDP + beta-estradiol-3-glucuronide (substrate for isoform UGT1A1); chenodeoxycholic acid + UDP-glucuronate -> UDP + ? (substrate for isoform UGT1A3); serotonin + UDP-glucuronate -> UDP + serotonin beta-D-glucuronide (substrate for isoform UGT1A6); zidovudine + UDP-glucuronate -> UDP + zidovudine beta-D-glucuronide (substrate for isoform UGT2B7)
Inhibitors (-): 1-naphthol; chrysin; efavirenz; lithocholic acid; sauchinone (noncompetitive inhibition; noncompetitive inhibition)
Ki: 0.000524 mM for sauchinone (isoform UGT2B7, at pH 7.6 and 37°C); 0.00108 mM for sauchinone (isoform UGT1A6, at pH 7.6 and 37°C)
IC50: 0.000279 mM for sauchinone (isoform UGT2B7, at pH 7.6 and 37°C); 0.000758 mM for sauchinone (isoform UGT1A6, at pH 7.6 and 37°C); 0.00883 mM for sauchinone (isoform UGT1A1, at pH 7.6 and 37°C); 0.0283 mM for chrysin (isoform UGT1A1, at pH 7.6 and 37°C); 0.0352 mM for 1-naphthol (isoform UGT1A6, at pH 7.6 and 37°C); 0.0439 mM for sauchinone (isoform UGT1A3, at pH 7.6 and 37°C); 0.0698 mM for lithocholic acid (isoform UGT1A3, at pH 7.6 and 37°C); 0.0754 mM for efavirenz (isoform UGT2B7, at pH 7.6 and 37°C)
Localisation: microsome
Source tissue: liver
Names used: UDP-glucuronosyltransferase; UGT1A1 (isoform); UGT1A3 (isoform); UGT1A6 (isoform); UGT2B7 (isoform)

Mroz, A.; Ryska, I.; Sominko, H.; Bejrowska, A.; Mazerska, Z. Drug-drug interaction potential of antitumor acridine agent C-1748 The substrate of UDP-glucuronosyltransferases 2B7, 2B17 and the inhibitor of 1A9 and 2B7 (2018), Pharmacol. Rep., 70, 972-980 .
Organisms: Homo sapiens
Protein: UGT1A9 (O60656), UGT2B17 (O75795), UGT2B7 (P16662), UGT1A1 (P22309), UGT1A4 (P22310)
Substrates and products: 7-ethyl-10-hydroxy-camptothecin + UDP-glucuronate -> UDP + 7-ethyl-10-hydroxy-camptothecin beta-D-glucuronide (i.e SN-38, substrate for isoform UGT1A1); 7-hydroxy-4-trifluoromethylcoumarin + UDP-glucuronate -> UDP + 7-hydroxy-4-trifluoromethylcoumarin beta-D-glucuronide; C-1748 + UDP-glucuronate -> UDP + C-1748 O-glucuronide (C-1748 is 9-(2'-hydroxyethylamino)-4-methyl-1-nitroacridine. The reaction is selectively catalyzed by isoform UGT2B17); C-1748 + UDP-glucuronate -> UDP + C-1748 O-glucuronide (C-1748 is 9-(2'-hydroxyethylamino)-4-methyl-1-nitroacridine. The reaction is selectively catalyzed by isoform UGT2B7); epirubicin + UDP-glucuronate -> UDP + epirubicin beta-D-glucuronoside (substrate for isoform UGT2B7); trifluoperazine dihydrochloride + UDP-glucuronate -> UDP + ? (substrate for isoform UGT1A4)
Inhibitors (-): C-1748 (mixed-type inhibition of isoform UGT1A9)
Ki: 0.081 mM for C-1748 (isoform UGT1A9, at pH 7.4 and 37°C); 0.0946 mM for C-1748 (enzyme from HT-29 cells, at pH 7.4 and 37°C)
IC50: 0.0397 mM for C-1748 (isoform UGT1A9, at pH 7.4 and 37°C); 0.0845 mM for C-1748 (enzyme from HT-29 cells, at pH 7.4 and 37°C)
Localisation: microsome
Source tissue: HT-29 cell; intestine; liver
Names used: UDP-glucuronosyltransferase; UGT1A1 (isoform); UGT1A4 (isoform); UGT1A9 (isoform); UGT2B17 (isoform); UGT2B7 (isoform)

Zhang, H.; Zhao, Z.; Wang, T.; Wang, Y.; Cui, X.; Zhang, H.; Fang, Z.Z. Inhibition of UDP-glucuronosyltransferase (UGT) isoforms by arctiin and arctigenin (2016), Phytother. Res., 30, 1189-1196 .
Organisms: Homo sapiens
Protein: UGT1A9 (O60656), UGT2B17 (O75795), UGT2B4 (P06133), UGT2B7 (P16662), UGT1A6 (P19224), UGT1A1 (P22309), UGT1A3 (P35503), UGT2B15 (P54855), UGT1A7 (Q9HAW7), UGT1A8 (Q9HAW9)
Substrates and products: 4-methylumbelliferone + UDP-glucuronate -> UDP + 4-methylumbelliferyl beta-D-glucuronide
Metals and ions: Mg2+ (5 mM used in assay conditions)
Activators (+): arctigenin (about 210% activity of isoform UGT1A8 at 0.1 mM arctigenin); arctiin (about 225% activity of isoform UGT1A8 at 0.1 mM arctiin)
Inhibitors (-): arctigenin (about 20% inhibition at 0.1 mM; about 35% inhibition at 0.1 mM; about 50% inhibition at 0.1 mM; about 50% inhibition at 0.1 mM; about 65% inhibition at 0.1 mM; about 80% inhibition at 0.1 mM; about 82% inhibition at 0.1 mM; about 90% inhibition at 0.1 mM; noncompetitive inhibition toward isoform UGT2B15 with more than 80% inhibition at 0.1 mM); arctiin (about 20% inhibition at 0.1 mM; about 35% inhibition at 0.1 mM; about 50% inhibition at 0.1 mM; about 50% inhibition at 0.1 mM; about 65% inhibition at 0.1 mM; about 80% inhibition at 0.1 mM; about 82% inhibition at 0.1 mM; about 85% inhibition at 0.1 mM; competitive inhibition toward isoform UGT2B15 with more than 80% inhibition at 0.1 mM); atractylenolide I (inhibitor of isoform UGT2B7); gomisin J (inhibitor of isoform UGT1A9); schisandrin A (inhibitor of isoform UGT1A1; inhibitor of isoform UGT1A3)
Ki: 0.016 mM for arctiin (isoform UGT2B15, at pH 7.4 and 37°C); 0.0767 mM for arctigenin (isoform UGT2B15, at pH 7.4 and 37°C)
Names used: UDP-glucuronosyltransferase; UGT1A1 (isoform); UGT1A3 (isoform); UGT1A6 (isoform); UGT1A7 (isoform); UGT1A8 (isoform); UGT1A9 (isoform); UGT2B15 (isoform); UGT2B17 (isoform); UGT2B4 (isoform); UGT2B7 (isoform)

Yuan, L.M.; Gao, Z.Z.; Sun, H.Y.; Qian, S.N.; Xiao, Y.S.; Sun, L.L.; Zeng, S. Inter-isoform hetero-dimerization of human UDP-glucuronosyltransferases (UGTs) 1A1, 1A9, and 2B7 and impacts on glucuronidation activity (2016), Sci. Rep., 6, 34450 .
Organisms: Homo sapiens
Protein: UGT1A9 (O60656), UGT2B7 (P16662), UGT1A1 (P22309)
Substrates and products: 3 quercetin + 3 UDP-glucuronate -> 3 UDP + quercetin 7-glucuronide + quercetin 3-glucuronide + quercetin 3'-glucuronide (isoform UGT1A9 mainly converts quercetin into three monoglucuronides, including 7-glucuronide, 3-glucuronide, and 3'-glucuronide); isoform UGT1A1 does not show activity with zidovudine; isoform UGT1A9 does not show activity with zidovudine; isoform UGT2B7 is not capable of converting quercetin; quercetin + UDP-glucuronate -> UDP + quercetin 7-glucuronide + quercetin 4'-glucuronide + quercetin 3'-glucuronide (isoform UGT1A1 mainly converts quercetin into three monoglucuronides, including 7-glucuronide, 4'-glucuronide, and 3'-glucuronide); zidovudine + UDP-glucuronate -> UDP + zidovudine O-glucuronide
Subunits: heterodimer (fluorescence resonance energy transfer technique and co-immunoprecipitation)
Cloning: expressed in in Sf9 insect cells
Names used: UDP-glucuronosyltransferase; UGT1A1 (isoform); UGT1A9 (isoform); UGT2B7 (isoform)

Kim, D.; Zheng, Y.F.; Min, J.S.; Park, J.B.; Bae, S.H.; Yoon, K.D.; Chin, Y.W.; Oh, E.; Bae, S.K. In vitro stereoselective inhibition of ginsenosides toward UDP-glucuronosyltransferase (UGT) isoforms (2016), Toxicol. Lett., 259, 1-10 .
Organisms: Homo sapiens
Protein: UGT1A9 (O60656), UGT2B7 (P16662), UGT1A6 (P19224), UGT1A1 (P22309), UGT1A4 (P22310), UGT1A3 (P35503), UGT2B15 (P54855), UGT1A7 (Q9HAW7), UGT1A10 (Q9HAW8), UGT1A8 (Q9HAW9)
Substrates and products: 4-methylumbelliferone + UDP-glucuronate -> UDP + 4-methylumbelliferyl beta-D-glucuronide; beta-estradiol + UDP-glucuronate -> UDP + beta-estradiol-3-glucuronide; chenodeoxycholic acid + UDP-glucuronate -> UDP + chenodeoxycholic acid 24-acyl-beta-D-glucuronide; propofol + UDP-glucuronate -> UDP + propofol O-glucuronide; serotonin + UDP-glucuronate -> UDP + serotonin O-glucuronide; trifluoperazine + UDP-glucuronate -> UDP + trifluoperazine N-glucuronide; zidovudine + UDP-glucuronate -> UDP + zidovudine-5'-glucuronide
Metals and ions: Mg2+ (5 mM used in assay conditions)
Inhibitors (-): 20(R)-ginsenoside Rg2 (reversible inhibition; reversible inhibition; reversible inhibition; reversible inhibition; reversible inhibition; reversible inhibition; reversible inhibition; reversible inhibition; reversible inhibition; reversible inhibition); 20(R)-ginsenoside Rg3 (reversible inhibition; reversible inhibition; reversible inhibition; reversible inhibition; reversible inhibition; reversible inhibition; reversible inhibition; reversible inhibition; reversible inhibition; reversible inhibition); 20(R)-ginsenoside Rh1 (reversible inhibition; reversible inhibition; reversible inhibition; reversible inhibition; reversible inhibition; reversible inhibition; reversible inhibition; reversible inhibition; reversible inhibition; reversible inhibition); 20(R)-ginsenoside Rh2 (reversible inhibition; reversible inhibition; reversible inhibition; reversible inhibition; reversible inhibition; reversible inhibition; reversible inhibition; reversible inhibition; reversible inhibition; reversible inhibition); 20(R)-protopanaxadiol (reversible inhibition; reversible inhibition; reversible inhibition; reversible inhibition; reversible inhibition; reversible inhibition; reversible inhibition; reversible inhibition; reversible inhibition; reversible inhibition); 20(R)-protopanaxatriol (reversible inhibition; reversible inhibition; reversible inhibition; reversible inhibition; reversible inhibition; reversible inhibition; reversible inhibition; reversible inhibition; reversible inhibition; reversible inhibition); 20(S)-ginsenoside Rg2 (reversible inhibition; reversible inhibition; reversible inhibition; reversible inhibition; reversible inhibition; reversible inhibition; reversible inhibition; reversible inhibition; reversible inhibition; reversible inhibition); 20(S)-ginsenoside Rg3 (reversible inhibition; reversible inhibition; reversible inhibition; reversible inhibition; reversible inhibition; reversible inhibition; reversible inhibition; reversible inhibition; reversible inhibition; reversible inhibition); 20(S)-ginsenoside Rh1 (reversible inhibition; reversible inhibition; reversible inhibition; reversible inhibition; reversible inhibition; reversible inhibition; reversible inhibition; reversible inhibition; reversible inhibition; reversible inhibition); 20(S)-ginsenoside Rh2 (reversible inhibition; reversible inhibition; reversible inhibition; reversible inhibition; reversible inhibition; reversible inhibition; reversible inhibition; reversible inhibition; reversible inhibition; reversible inhibition); 20(S)-protopanaxadiol (reversible inhibition; reversible inhibition; reversible inhibition; reversible inhibition; reversible inhibition; reversible inhibition; reversible inhibition; reversible inhibition; reversible inhibition; reversible inhibition); 20(S)-protopanaxatriol (reversible inhibition; reversible inhibition; reversible inhibition; reversible inhibition; reversible inhibition; reversible inhibition; reversible inhibition; reversible inhibition; reversible inhibition; reversible inhibition); deoxyschizandrin; diclofenac; efavirenz; hecogenin; niflumic acid; nilotinib
IC50: 0.000402 mM for niflumic acid (isoform UGT1A9, at pH 7.4 and 37°C); 0.00104 mM for nilotinib (isoform UGT1A1, at pH 7.4 and 37°C); 0.00585 mM for 20(S)-ginsenoside Rh2 (isoform UGT1A8, at pH 7.4 and 37°C); 0.0064 mM for deoxyschizandrin (isoform UGT1A3, at pH 7.4 and 37°C); 0.00677 mM for hecogenin (isoform UGT1A4, at pH 7.4 and 37°C); 0.0104 mM for diclofenac (isoform UGT1A6, at pH 7.4 and 37°C); 0.0114 mM for 20(R)-ginsenoside Rg3 (isoform UGT1A10, at pH 7.4 and 37°C); 0.0117 mM for 20(S)-ginsenoside Rg3 (isoform UGT1A10, at pH 7.4 and 37°C); 0.012 mM for 20(S)-protopanaxatriol (isoform UGT1A3, at pH 7.4 and 37°C); 0.0135 mM for 20(R)-protopanaxatriol (isoform UGT1A3, at pH 7.4 and 37°C); 0.0144 mM for 20(S)-ginsenoside Rh2 (isoform UGT2B15, at pH 7.4 and 37°C); 0.015 mM for 20(S)-ginsenoside Rg3 (isoform UGT1A9, at pH 7.4 and 37°C); 0.0186 mM for 20(R)-ginsenoside Rg3 (isoform UGT1A3, at pH 7.4 and 37°C); 0.0197 mM for 20(S)-protopanaxatriol (isoform UGT1A1, at pH 7.4 and 37°C); 0.0206 mM for 20(R)-protopanaxatriol (isoform UGT1A1, at pH 7.4 and 37°C); 0.0209 mM for 20(S)-ginsenoside Rg3 (isoform UGT1A3, at pH 7.4 and 37°C); 0.0231 mM for 20(S)-ginsenoside Rg3 (isoform UGT2B7, at pH 7.4 and 37°C); 0.0236 mM for 20(S)-protopanaxatriol (isoform UGT2B7, at pH 7.4 and 37°C); 0.0238 mM for 20(R)-protopanaxatriol (isoform UGT1A10, at pH 7.4 and 37°C); 0.0243 mM for 20(R)-protopanaxatriol (isoform UGT2B15, at pH 7.4 and 37°C); 0.0256 mM for 20(S)-protopanaxadiol (isoform UGT1A1, at pH 7.4 and 37°C); 0.0259 mM for 20(S)-protopanaxatriol (isoform UGT1A10, at pH 7.4 and 37°C); 0.0262 mM for 20(S)-protopanaxatriol (isoform UGT2B15, at pH 7.4 and 37°C); 0.0262 mM for 20(R)-protopanaxatriol (isoform UGT2B7, at pH 7.4 and 37°C); 0.0268 mM for 20(R)-protopanaxadiol (isoform UGT1A3, at pH 7.4 and 37°C); 0.0287 mM for 20(S)-ginsenoside Rh2 (isoform UGT1A10, at pH 7.4 and 37°C); 0.0289 mM for efavirenz (isoform UGT2B7, at pH 7.4 and 37°C); 0.0296 mM for 20(R)-protopanaxadiol (isoform UGT2B15, at pH 7.4 and 37°C); 0.0319 mM for 20(S)-protopanaxadiol (isoform UGT2B7, at pH 7.4 and 37°C); 0.0324 mM for 20(R)-ginsenoside Rg2 (isoform UGT1A1, at pH 7.4 and 37°C); 0.0379 mM for 20(S)-ginsenoside Rh2 (isoform UGT1A3, at pH 7.4 and 37°C); 0.0448 mM for 20(S)-ginsenoside Rh2 (isoform UGT1A1, at pH 7.4 and 37°C); 0.055 mM for 20(S)-protopanaxatriol (isoform UGT1A8, at pH 7.4 and 37°C); 0.0566 mM for 20(R)-ginsenoside Rg3 (isoform UGT1A8, at pH 7.4 and 37°C); 0.0583 mM for 20(R)-protopanaxatriol (isoform UGT1A8, at pH 7.4 and 37°C); 0.0689 mM for 20(S)-ginsenoside Rg3 (isoform UGT1A8, at pH 7.4 and 37°C); 0.0707 mM for 20(S)-ginsenoside Rg3 (isoform UGT1A7, at pH 7.4 and 37°C); 0.0712 mM for 20(R)-protopanaxadiol (isoform UGT1A10, at pH 7.4 and 37°C); 0.0721 mM for 20(R)-ginsenoside Rg3 (isoform UGT2B15, at pH 7.4 and 37°C); 0.0748 mM for 20(R)-ginsenoside Rg2 (isoform UGT1A10, at pH 7.4 and 37°C); 0.0756 mM for 20(R)-ginsenoside Rg3 (isoform UGT1A7, at pH 7.4 and 37°C); 0.077 mM for 20(S)-ginsenoside Rh1 (isoform UGT1A1, at pH 7.4 and 37°C); 0.0809 mM for 20(S)-ginsenoside Rg3 (isoform UGT1A1, at pH 7.4 and 37°C); 0.0915 mM for 20(S)-ginsenoside Rg3 (isoform UGT2B15, at pH 7.4 and 37°C); 0.1 mM for 20(S)-ginsenoside Rg2 (IC50 above 0.1 mM, isoform UGT1A1, at pH 7.4 and 37°C); 0.1 mM for 20(R)-ginsenoside Rg3 (IC50 above 0.1 mM, isoform UGT1A1, at pH 7.4 and 37°C); 0.1 mM for 20(R)-ginsenoside Rh2 (IC50 above 0.1 mM, isoform UGT1A1, at pH 7.4 and 37°C); 0.1 mM for 20(R)-protopanaxadiol (IC50 above 0.1 mM, isoform UGT1A1, at pH 7.4 and 37°C); 0.1 mM for 20(R)-ginsenoside Rh1 (IC50 above 0.1 mM, isoform UGT1A1, at pH 7.4 and 37°C); 0.1 mM for 20(S)-ginsenoside Rg2 (IC50 above 0.1 mM, isoform UGT1A10, at pH 7.4 and 37°C); 0.1 mM for 20(S)-ginsenoside Rh1 (IC50 above 0.1 mM, isoform UGT1A10, at pH 7.4 and 37°C); 0.1 mM for 20(S)-protopanaxadiol (IC50 above 0.1 mM, isoform UGT1A10, at pH 7.4 and 37°C); 0.1 mM for 20(R)-ginsenoside Rh2 (IC50 above 0.1 mM, isoform UGT1A10, at pH 7.4 and 37°C)
IC50: 0.1 mM for 20(R)-ginsenoside Rh1 (IC50 above 0.1 mM, isoform UGT1A10, at pH 7.4 and 37°C); 0.1 mM for 20(S)-ginsenoside Rg2 (IC50 above 0.1 mM, isoform UGT1A3, at pH 7.4 and 37°C); 0.1 mM for 20(S)-ginsenoside Rh1 (IC50 above 0.1 mM, isoform UGT1A3, at pH 7.4 and 37°C); 0.1 mM for 20(R)-ginsenoside Rh2 (IC50 above 0.1 mM, isoform UGT1A3, at pH 7.4 and 37°C); 0.1 mM for 20(R)-ginsenoside Rg2 (IC50 above 0.1 mM, isoform UGT1A3, at pH 7.4 and 37°C); 0.1 mM for 20(R)-ginsenoside Rh1 (IC50 above 0.1 mM, isoform UGT1A3, at pH 7.4 and 37°C); 0.1 mM for 20(S)-ginsenoside Rg2 (IC50 above 0.1 mM, isoform UGT1A4, at pH 7.4 and 37°C); 0.1 mM for 20(S)-ginsenoside Rh1 (IC50 above 0.1 mM, isoform UGT1A4, at pH 7.4 and 37°C); 0.1 mM for 20(S)-protopanaxadiol (IC50 above 0.1 mM, isoform UGT1A4, at pH 7.4 and 37°C); 0.1 mM for 20(R)-ginsenoside Rg3 (IC50 above 0.1 mM, isoform UGT1A4, at pH 7.4 and 37°C); 0.1 mM for 20(S)-ginsenoside Rg3 (IC50 above 0.1 mM, isoform UGT1A4, at pH 7.4 and 37°C); 0.1 mM for 20(R)-ginsenoside Rh2 (IC50 above 0.1 mM, isoform UGT1A4, at pH 7.4 and 37°C); 0.1 mM for 20(S)-ginsenoside Rh2 (IC50 above 0.1 mM, isoform UGT1A4, at pH 7.4 and 37°C); 0.1 mM for 20(R)-protopanaxadiol (IC50 above 0.1 mM, isoform UGT1A4, at pH 7.4 and 37°C); 0.1 mM for 20(R)-ginsenoside Rg2 (IC50 above 0.1 mM, isoform UGT1A4, at pH 7.4 and 37°C); 0.1 mM for 20(R)-ginsenoside Rh1 (IC50 above 0.1 mM, isoform UGT1A4, at pH 7.4 and 37°C); 0.1 mM for 20(R)-protopanaxatriol (IC50 above 0.1 mM, isoform UGT1A4, at pH 7.4 and 37°C); 0.1 mM for 20(S)-protopanaxatriol (IC50 above 0.1 mM, isoform UGT1A4, at pH 7.4 and 37°C); 0.1 mM for 20(S)-ginsenoside Rg2 (IC50 above 0.1 mM, isoform UGT1A6, at pH 7.4 and 37°C); 0.1 mM for 20(S)-ginsenoside Rh1 (IC50 above 0.1 mM, isoform UGT1A6, at pH 7.4 and 37°C); 0.1 mM for 20(S)-protopanaxadiol (IC50 above 0.1 mM, isoform UGT1A6, at pH 7.4 and 37°C); 0.1 mM for 20(R)-ginsenoside Rg3 (IC50 above 0.1 mM, isoform UGT1A6, at pH 7.4 and 37°C); 0.1 mM for 20(S)-ginsenoside Rg3 (IC50 above 0.1 mM, isoform UGT1A6, at pH 7.4 and 37°C); 0.1 mM for 20(R)-ginsenoside Rh2 (IC50 above 0.1 mM, isoform UGT1A6, at pH 7.4 and 37°C); 0.1 mM for 20(S)-ginsenoside Rh2 (IC50 above 0.1 mM, isoform UGT1A6, at pH 7.4 and 37°C); 0.1 mM for 20(R)-protopanaxadiol (IC50 above 0.1 mM, isoform UGT1A6, at pH 7.4 and 37°C); 0.1 mM for 20(R)-ginsenoside Rg2 (IC50 above 0.1 mM, isoform UGT1A6, at pH 7.4 and 37°C); 0.1 mM for 20(R)-ginsenoside Rh1 (IC50 above 0.1 mM, isoform UGT1A6, at pH 7.4 and 37°C); 0.1 mM for 20(R)-protopanaxatriol (IC50 above 0.1 mM, isoform UGT1A6, at pH 7.4 and 37°C); 0.1 mM for 20(S)-protopanaxatriol (IC50 above 0.1 mM, isoform UGT1A6, at pH 7.4 and 37°C); 0.1 mM for 20(S)-ginsenoside Rg2 (IC50 above 0.1 mM, isoform UGT1A7, at pH 7.4 and 37°C); 0.1 mM for 20(S)-ginsenoside Rh1 (IC50 above 0.1 mM, isoform UGT1A7, at pH 7.4 and 37°C); 0.1 mM for 20(S)-protopanaxadiol (IC50 above 0.1 mM, isoform UGT1A7, at pH 7.4 and 37°C); 0.1 mM for 20(R)-ginsenoside Rh2 (IC50 above 0.1 mM, isoform UGT1A7, at pH 7.4 and 37°C); 0.1 mM for 20(S)-ginsenoside Rh2 (IC50 above 0.1 mM, isoform UGT1A7, at pH 7.4 and 37°C); 0.1 mM for 20(R)-protopanaxadiol (IC50 above 0.1 mM, isoform UGT1A7, at pH 7.4 and 37°C); 0.1 mM for 20(R)-ginsenoside Rg2 (IC50 above 0.1 mM, isoform UGT1A7, at pH 7.4 and 37°C); 0.1 mM for 20(R)-ginsenoside Rh1 (IC50 above 0.1 mM, isoform UGT1A7, at pH 7.4 and 37°C); 0.1 mM for 20(R)-protopanaxatriol (IC50 above 0.1 mM, isoform UGT1A7, at pH 7.4 and 37°C); 0.1 mM for 20(S)-protopanaxatriol (IC50 above 0.1 mM, isoform UGT1A7, at pH 7.4 and 37°C); 0.1 mM for 20(S)-ginsenoside Rg2 (IC50 above 0.1 mM, isoform UGT1A8, at pH 7.4 and 37°C); 0.1 mM for 20(S)-ginsenoside Rh1 (IC50 above 0.1 mM, isoform UGT1A8, at pH 7.4 and 37°C); 0.1 mM for 20(S)-protopanaxadiol (IC50 above 0.1 mM, isoform UGT1A8, at pH 7.4 and 37°C); 0.1 mM for 20(R)-ginsenoside Rh2 (IC50 above 0.1 mM, isoform UGT1A8, at pH 7.4 and 37°C); 0.1 mM for 20(R)-protopanaxadiol (IC50 above 0.1 mM, isoform UGT1A8, at pH 7.4 and 37°C)